EC 1.13.11.11: tryptophan 2,3-dioxygenase (BRENDA) (part 3 of 3)

Post-translational modification:
- acetylation (weaning exacerbates the deacetylation of tryptophan 2,3-dioxygenase. Weaning alters the tryptophan 2,3-dioxygenase activity by affecting the acetylation state of the enzyme in piglets livers); Sus scrofa [Huang 2020]
- ubiquitination (in low tryptophan, the lack of tryptophan binding in the exosites destabilizes the tetramer into inactive monomers and dimers and unmasks a four-amino acid degron that triggers polyubiquitination of tryptophan 2,3-dioxygenase by SKP1-CUL1-F-box complexes, resulting in proteasome-mediated degradation of the enzyme and rapid interruption of tryptophan catabolism); Homo sapiens [Klaessens 2021]
- ubiquitination (the enzyme can be recognized and ubiquitinated by two E3 ubiquitin ligases, gp78/AMFR and CHIP, and subsequently degraded via ubiquitin-dependent proteasomal degradation pathway. 15 ubiquitination K-sites are identified. Trp-binding to an exosite impedes its proteolytic degradation); Homo sapiens [Liu 2021]

Variants:
- construction of TDO-knockout mice, phenotype, overview. The amount of D-Trp converted to nicotinamide via indole-3-pyruvic acid (IPA) is very low; Mus musculus [Maeta 2014]
- directed evolution of a tryptophan 2,3-dioxygenase for the diastereoselective monooxygenation of tryptophans; Xanthomonas campestris [Wei 2020]
- full-length hTDO is unstable, and various truncations are constructed. A truncation containing amino acids 19-388 is found to have good solubility and stability, the truncated mutant shows 80.45% of wild-type activity; Homo sapiens [Meng 2014]
- 2 F51S/T254S (variant synthesizes monooxigenation product 3alpha-hydroxyhexahydropyrrolo[2,3-b]indole-2-carboxylic acid in a ratio of 6.2:1 to wild-type product N-formyl-L-kynurenine); Xanthomonas campestris [Wei 2020]
- 3 F51Q/G255S (variant synthesizes monooxigenation product 3alpha-hydroxyhexahydropyrrolo[2,3-b]indole-2-carboxylic acid in a ratio of 3.1:1 to wild-type product N-formyl-L-kynurenine); Xanthomonas campestris [Wei 2020]
- 4 F51M/Q127Y/T254S (variant synthesizes monooxigenation product 3alpha-hydroxyhexahydropyrrolo[2,3-b]indole-2-carboxylic acid in a ratio of 2.6:1 to wild-type product N-formyl-L-kynurenine); Xanthomonas campestris [Wei 2020]
- F140A (site-directed mutagenesis, the mutant shows 0.25% of wild-type activity); Homo sapiens [Meng 2014]
- F51I/Q127Y (mutant F51M/Q127Y shows higher 3alpha-hydroxyhexahydropyrrolo[2,3-b]indole-2-carboxylic acid productivity than mutant F51I/Q127Y and mutant F51L/Q127Y, suggesting that the F51M and Q127Y substitutions imposed a cooperative effect on the enzyme activity); Xanthomonas campestris [Wei 2020]
- F51L/Q127Y (mutant F51M/Q127Y shows higher 3alpha-hydroxyhexahydropyrrolo[2,3-b]indole-2-carboxylic acid productivity than mutant F51I/Q127Y and mutant F51L/Q127Y, suggesting that the F51M and Q127Y substitutions imposed a cooperative effect on the enzyme activity); Xanthomonas campestris [Wei 2020]
- F51M/Q127Y (mutant F51M/Q127Y shows higher 3alpha-hydroxyhexahydropyrrolo[2,3-b]indole-2-carboxylic acid productivity than mutant F51I/Q127Y and mutant F51L/Q127Y, suggesting that the F51M and Q127Y substitutions imposed a cooperative effect on the enzyme activity); Xanthomonas campestris [Wei 2020]
- F51M/Q127Y (variant synthesizes monooxigenation product 3alpha-hydroxyhexahydropyrrolo[2,3-b]indole-2-carboxylic acid in a ratio of 2.0:1 to wild-type product N-formyl-L-kynurenine); Xanthomonas campestris [Wei 2020]
- F51M/Q127Y/T254S (mutations result in a decrease in the turnover numbers for production of 3alpha-hydroxyhexahydropyrrolo[2,3-b]indole-2-carboxylic acid); Xanthomonas campestris [Wei 2020]
- F51Q/G255S (mutation enhances the 3alpha-hydroxyhexahydropyrrolo[2,3-b]indole-2-carboxylic acid/N'-formylkynurenine ratio to 3.1:1); Xanthomonas campestris [Wei 2020]
- F51X (F51X mutant plasmids that express enzyme proteins with turnover numbers greater than 250 are used as templates to further improve production of 3alpha-hydroxyhexahydropyrrolo[2,3-b]indole-2-carboxylic acid); Xanthomonas campestris [Wei 2020]
- F72A (site-directed mutagenesis, inactive mutant); Homo sapiens [Meng 2014]
- H328A (site-directed mutagenesis, inactive mutant); Homo sapiens [Meng 2014]
- H76A, (site-directed mutagenesis, inactive mutant); Homo sapiens [Meng 2014]
- R144A (site-directed mutagenesis, the mutant shows 0.88% of wild-type activity); Homo sapiens [Meng 2014]
- S151A (site-directed mutagenesis, the mutant shows 9.08% of wild-type activity); Homo sapiens [Meng 2014]
- TDOF51S/T254S (mutation enhances the 3alpha-hydroxyhexahydropyrrolo[2,3-b]indole-2-carboxylic acid/N'-formylkynurenine ratio to 6.2:1); Xanthomonas campestris [Wei 2020]
- Y175G (site-directed mutagenesis, the mutation leads to a 6fold slower multiple turnover velocity. In addition, pre-incubation of the Y175G mutant with 8 mM NFK retards the formation of the ternary complex by about 100fold and impedes Trp binding); Homo sapiens [Lewis-Ballester 2016]
- Y42A (site-directed mutagenesis, the mutant shows 0.5% of wild-type activity); Homo sapiens [Meng 2014]
- Y45A (site-directed mutagenesis, the mutant shows 1.13% of wild-type activity); Homo sapiens [Meng 2014]

Subunits:
- hTDO must form an oligomer to exhibit activity. Active site structure, overview; Homo sapiens [Meng 2014]
- dimer (apo hTDO); Homo sapiens [Meng 2014]
- homotetramer; Homo sapiens [Liu 2021]
- tetramer; Homo sapiens, Xanthomonas campestris pv. campestris [Gonzalez Esquivel 2017, Lewis-Ballester 2016]
- tetramer (4 * 48000, high tryptophan levels stabilize the active tetrameric conformation of the enzyme through binding noncatalytic exosites. The lack of tryptophan binding in the exosites destabilizes the tetramer into inactive monomers and dimers); Homo sapiens [Klaessens 2021]
- tetramer (holo-hTDO, dimer of dimers, in which the two C-shape dimers (AB and CD) are clamped perpendicularly to each other to form a tight tetramer); Homo sapiens [Meng 2014]

Molecular weight:
- 192000 Da (in the presence of tryptophan, tetramer, gel filtration); Homo sapiens [Klaessens 2021]
- 48000 Da (in the absence of tryptophan, inactive monomer, gel filtration); Homo sapiens [Klaessens 2021]
- 96000 Da (in the absence of tryptophan, inactive dimer, gel filtration); Homo sapiens [Klaessens 2021]

pH optimum:
- 7; Rattus norvegicus [Yuasa 2015]
- 7.5 (assay at); Homo sapiens [Nienhaus 2017]
- 8; Homo sapiens, Monosiga brevicollis [Yuasa 2015]
- 8 (assay at); Homo sapiens, Xanthomonas campestris pv. campestris [Basran 2016, Wu 2015, Meng 2014, Lewis-Ballester 2016]

Temperature optimum:
- 25 °C (assay at); Homo sapiens, Xanthomonas campestris pv. campestris [Basran 2016, Meng 2014, Lewis-Ballester 2016]
- 37 °C (assay at); Strongylocentrotus purpuratus, Rattus norvegicus, Homo sapiens, Drosophila melanogaster, Nematostella vectensis, Monosiga brevicollis, Branchiostoma floridae, Caenorhabditis elegans [Yuasa 2015, Wu 2015]

Stability:
- high tryptophan levels stabilize the active tetrameric conformation of the enzyme through binding noncatalytic exosites, resulting in rapid catabolism of tryptophan; Homo sapiens [Klaessens 2021]
- in low tryptophan, the lack of tryptophan binding in the exosites destabilizes the tetramer into inactive monomers and dimers; Homo sapiens [Klaessens 2021]
- one of the most rapidly degraded liver proteins with a half-life (t1/2) of about 2.3 h, relative to an average t1/2 of about 2-3 days for total liver protein; Homo sapiens [Liu 2021]
- the nonmetabolizable analog alpha-methyl-tryptophan stabilizes tetrameric enzyme and thereby stably reduces tryptophanemia; Homo sapiens [Klaessens 2021]

Crystal structure:
- crystal structure of the enzyme in complex with L-kynurenine; Xanthomonas campestris, Xanthomonas campestris pv. campestris [Basran 2021]
- purified enzyme in a ternary complex with the substrates L-Trp and O2 and in a binary complex with the product N-formylkynurenine, under-oil microbatch method under anaerobic conditions, mixing of 0.003 ml of 45 mg/ml protein in 50 mM Tris, pH 8.0, containing 150 mM NaCl and 10 mM L-Trp, and reduced with 2-fold molar excess of sodium dithionite, with 0.003-0.006 ml of precipitannt solution containing 50 mM sodium citrate, pH 5.6, 5% w/v PEG 3350, and 2% w/v Tacsimate, pH 5.0, X-ray diffraction structure determination and analysis at 2.5 A and 2.44 A resolution, respectively. Crystals of the Trp-bound binary complex are soaked in an O2-saturated precipitant solution supplemented with 20% v/v ethylene glycol at room temperature; Homo sapiens [Lewis-Ballester 2016]
- purified full-length and truncated enzyme variants without heme cofactor, hanging drop vapor diffusion method, mixing of 0.001 ml of 20 mg/ml protein in 100 mM TrisHCl, pH 8.0, with 0.001 ml of reservoir solution containing 0.1 M sodium cacodylate, pH 6.0-6.5, 6-10% w/v MPEG 5000, and 10% v/v 2-propanol, addition of hexammine cobalt(III) chloride improves the diffraction significantly, 16°C, X-ray diffraction structure determination and analysis at 2.90 A resolution; Homo sapiens [Meng 2014]

Cloning:
- expression in Escherichia coli; Xanthomonas campestris [Wei 2020]
- gene 33737, DNA and amino acid sequence determination and analysis, sequence and genetic structure comparisons, and phylogenetic analysis, functional complementation of the enzyme-deficient Saccharomyces cerevisiae; Monosiga brevicollis [Yuasa 2015]
- gene BRAFLDRAFT_210874, DNA and amino acid sequence determination and analysis, sequence and genetic structure comparisons, and phylogenetic analysis, functional complementation of the enzyme-deficient Saccharomyces cerevisiae; Branchiostoma floridae [Yuasa 2015]
- gene C28H8.11, DNA and amino acid sequence determination and analysis, sequence and genetic structure comparisons, and phylogenetic analysis, functional complementation of the enzyme-deficient Saccharomyces cerevisiae; Caenorhabditis elegans [Yuasa 2015]
- gene kynA, recombinant expression of His-tagged enzyme in Escherichia coli strain BL21(DE3); Xanthomonas campestris pv. campestris [Basran 2016]
- gene TDO, DNA and amino acid sequence determination and analysis, sequence and genetic structure comparisons, and phylogenetic analysis, functional complementation of the enzyme-deficient Saccharomyces cerevisiae; Rattus norvegicus, Homo sapiens [Yuasa 2015]
- gene TDO, recombinant expression of His-tagged enzyme in Escherichia coli strain BL21(DE3); Homo sapiens [Basran 2016]
- gene TDO2, recombinant expression of His-tagged enzyme in Escherichia coli strain BL21(DE3); Homo sapiens [Wu 2015]
- gene TDOa, DNA and amino acid sequence determination and analysis, sequence and genetic structure comparisons, and phylogenetic analysis, functional complementation of the enzyme-deficient Saccharomyces cerevisiae; Strongylocentrotus purpuratus [Yuasa 2015]
- gene v1g157887, DNA and amino acid sequence determination and analysis, sequence and genetic structure comparisons, and phylogenetic analysis, recombinant expression of His6-tagged enzyme in Escherichia coli strain KRX, functional complementation of the enzyme-deficient Saccharomyces cerevisiae; Nematostella vectensis [Yuasa 2015]
- gene vCG5163, DNA and amino acid sequence determination and analysis, sequence and genetic structure comparisons, and phylogenetic analysis, functional complementation of the enzyme-deficient Saccharomyces cerevisiae; Drosophila melanogaster [Yuasa 2015]
- recombinant expression of full-length His6-tagged hTDO protein in human liver HepG2 cell culture; Homo sapiens [Lewis-Ballester 2016]
- recombinant expression of N-terminally His6-tagged wild-type and mutant enzymes in Escherichia coli BL21(DE3); Homo sapiens [Meng 2014]

Purification:
- recombinant His-tagged enzyme from Escherichia coli strain BL21(DE3) by nickel affinity chromatography and gel filtration; Homo sapiens, Xanthomonas campestris pv. campestris [Basran 2016, Wu 2015]
- recombinant N-terminally His6-tagged wild-type and mutant enzymes from Escherichia coli BL21(DE3) by nickel affinity chromatography and gel filtration; Homo sapiens [Meng 2014]

Application:
- drug development (the enzyme is a target for drug development); Homo sapiens [Wu 2015]
- medicine (the enzyme is a therapeutic target in cancer treatment); Homo sapiens [Pantouris 2016]

Names used:
- 33737; Monosiga brevicollis [Yuasa 2015]
- BRAFLDRAFT_210874; Branchiostoma floridae [Yuasa 2015]
- C28H8.11; Caenorhabditis elegans [Yuasa 2015]
- hTDO; Homo sapiens [Basran 2016, Nienhaus 2017, Meng 2014]
- IDO-1; Mus musculus, Homo sapiens [Gonzalez Esquivel 2017]
- IDO-2; Homo sapiens [Gonzalez Esquivel 2017]
- IDO1; Homo sapiens [Dolsak 2021]
- IDO2; Homo sapiens [Dolsak 2021]
- indoleamine 2,3-dioxygenase 1; Homo sapiens [Dolsak 2021]
- indoleamine 2,3-dioxygenase 2; Homo sapiens [Dolsak 2021]
- TDO; Homo sapiens, Xanthomonas campestris pv. campestris, Mus musculus, Strongylocentrotus purpuratus, Rattus norvegicus, Drosophila melanogaster, Nematostella vectensis, Monosiga brevicollis, Branchiostoma floridae, Caenorhabditis elegans, Cupriavidus metallidurans, Sus scrofa [Basran 2016, Maeta 2014, Pantouris 2016, Yuasa 2015, Wu 2015, Gonzalez Esquivel 2017, Meng 2014, Lewis-Ballester 2016, Liu 2021, Geng 2020, Zhang 2020, Li 2020, Boros 2021, Basran 2021, Ning 2021, Huang 2020, Dolsak 2021, Klaessens 2021]
- TDO2; Mus musculus, Homo sapiens, Rattus norvegicus [Maeta 2014, Wu 2015, Pei 2018, Chang 2022, Kozlova 2021, Sari 2019, Hutchinson 2022]
- TDOa; Strongylocentrotus purpuratus [Yuasa 2015]
- tryptophan 2,3-dioxygenase; Homo sapiens [Sari 2019]
- tryptophan 2,3-dioxygenase 2; Homo sapiens, Rattus norvegicus [Pei 2018, Chang 2022]
- tryptophan 2,3-dioxygenase-2; Homo sapiens [Hutchinson 2022]
- tryptophan-2,3-dioxygenase; Homo sapiens [Dolsak 2021]
- v1g157887; Nematostella vectensis [Yuasa 2015]
- vCG5163; Drosophila melanogaster [Yuasa 2015]
- XcTDO; Xanthomonas campestris pv. campestris [Basran 2016]

References:
[Basran 2016] Basran, J.; Booth, E.S.; Lee, M.; Handa, S.; Raven, E.L. Analysis of reaction intermediates in tryptophan 2,3-dioxygenase a comparison with indoleamine 2,3-dioxygenase (2016), Biochemistry, 55, 6743-6750 .
[Maeta 2014] Maeta, A.; Sano, M.; Fukuwatari, T.; Funakoshi, H.; Nakamura, T.; Shibata, K. Contributions of tryptophan 2,3-dioxygenase and indoleamine 2,3-dioxygenase to the conversion of D-tryptophan to nicotinamide analyzed by using tryptophan 2,3-dioxygenase-knockout mice (2014), Biosci. Biotechnol. Biochem., 78, 878-881 .
[Pantouris 2016] Pantouris, G.; Loudon-Griffiths, J.; Mowat, C.G. Insights into the mechanism of inhibition of tryptophan 2,3-dioxygenase by isatin derivatives (2016), J. Enzyme Inhib. Med. Chem., 31, 70-78 .
[Yuasa 2015] Yuasa, H.J.; Ball, H.J. Efficient tryptophan-catabolizing activity is consistently conserved through evolution of TDO enzymes, but not IDO enzymes (2015), J. Exp. Zool. B, 324, 128-140 .
[Wu 2015] Wu, J.S.; Lin, S.Y.; Liao, F.Y.; Hsiao, W.C.; Lee, L.C.; Peng, Y.H.; Hsieh, C.L.; Wu, M.H.; Song, J.S.; Yueh, A.; Chen, C.H.; Yeh, S.H.; Liu, C.Y.; Lin, S.Y.; Yeh, T.K.; Hsu, J.T.; Shih, C.; Ueng, S.H.; Hung, M.S.; Wu, S.Y. Identification of substituted naphthotriazolediones as novel tryptophan 2,3-dioxygenase (TDO) inhibitors through structure-based virtual screening (2015), J. Med. Chem., 58, 7807-7819 .
[Nienhaus 2017] Nienhaus, K.; Hahn, V.; Huepfel, M.; Nienhaus, G.U. Substrate binding primes human tryptophan 2,3-dioxygenase for ligand binding (2017), J. Phys. Chem. B, 121, 7412-7420 .
[Gonzalez Esquivel 2017] Gonzalez Esquivel, D.; Ramirez-Ortega, D.; Pineda, B.; Castro, N.; Rios, C.; Perez de la Cruz, V. Kynurenine pathway metabolites and enzymes involved in redox reactions (2017), Neuropharmacology, 112, 331-345 .
[Meng 2014] Meng, B.; Wu, D.; Gu, J.; Ouyang, S.; Ding, W.; Liu, Z. Structural and functional analyses of human tryptophan 2,3-dioxygenase (2014), Proteins, 82, 3210-3216 .
[Lewis-Ballester 2016] Lewis-Ballester, A.; Forouhar, F.; Kim, S.M.; Lew, S.; Wang, Y.; Karkashon, S.; Seetharaman, J.; Batabyal, D.; Chiang, B.Y.; Hussain, M.; Correia, M.A.; Yeh, S.R.; Tong, L. Molecular basis for catalysis and substrate-mediated cellular stabilization of human tryptophan 2,3-dioxygenase (2016), Sci. Rep., 6, 35169 .
[Pei 2018] Pei, Z.; Mendonca, R.; Gazzard, L.; Pastor, R.; Goon, L.; Gustafson, A.; VanderPorten, E.; Hatzivassiliou, G.; Dement, K.; Cass, R.; Yuen, P.W.; Zhang, Y.; Wu, G.; Lin, X.; Liu, Y.; Sellers, B.D. Aminoisoxazoles as potent inhibitors of tryptophan 2,3-dioxygenase 2 (TDO2) (2018), ACS Med. Chem. Lett., 9, 417-421 .
[Wei 2020] Wei, Y.; Lu, C.; Jiang, S.; Zhang, Y.; Li, Q.; Bai, W.J.; Wang, X. Directed evolution of a tryptophan 2,3-dioxygenase for the diastereoselective monooxygenation of tryptophans (2020), Angew. Chem. Int. Ed. Engl., 59, 3043-3047 .
[Liu 2021] Liu, Y.; Kim, S.M.; Wang, Y.; Karkashon, S.; Lewis-Ballester, A.; Yeh, S.R.; Correia, M.A. Characterization of the structural determinants of the ubiquitin-dependent proteasomal degradation of human hepatic tryptophan 2,3-dioxygenase (2021), Biochem. J., 478, 1999-2017 .
[Geng 2020] Geng, J.; Weitz, A.C.; Dornevil, K.; Hendrich, M.P.; Liu, A. Kinetic and spectroscopic characterization of the catalytic ternary complex of tryptophan 2,3-dioxygenase (2020), Biochemistry, 59, 2813-2822 .
[Zhang 2020] Zhang, S.; Guo, L.; Yang, D.; Xing, Z.; Li, W.; Kuang, C.; Yang, Q. Evaluation and comparison of the commonly used bioassays of human indoleamine 2,3-dioxygenase 1 (IDO1) and tryptophan 2,3-dioxygenase (TDO) (2020), Bioorg. Chem., 104, 104348 .
[Li 2020] Li, Y.; Zhang, S.; Wang, R.; Cui, M.; Liu, W.; Yang, Q.; Kuang, C. Synthesis of novel tryptanthrin derivatives as dual inhibitors of indoleamine 2,3-dioxygenase 1 and tryptophan 2,3-dioxygenase (2020), Bioorg. Med. Chem. Lett., 30, 127159 .
[Chang 2022] Chang, Y.; Han, P.; Wang, Y.; Jia, C.; Zhang, B.; Zhao, Y.; Li, S.; Li, S.; Wang, X.; Yang, X.; Wei, W. Tryptophan 2,3-dioxygenase 2 plays a key role in regulating the activation of fibroblast-like synoviocytes in autoimmune arthritis (2022), Br. J. Pharmacol., 179, 3024-3042 .
[Boros 2021] Boros, F.A.; Vecsei, L. Tryptophan 2,3-dioxygenase, a novel therapeutic target for Parkinsons disease (2021), Expert Opin. Ther. Targets, 25, 877-888 .
[Basran 2021] Basran, J.; Booth, E.S.; Campbell, L.P.; Thackray, S.J.; Jesani, M.H.; Clayden, J.; Moody, P.C.E.; Mowat, C.G.; Kwon, H.; Raven, E.L. Binding of L-kynurenine to X. campestris tryptophan 2,3-dioxygenase (2021), J. Inorg. Biochem., 225, 111604 .
[Kozlova 2021] Kozlova, A.; Thabault, L.; Liberelle, M.; Klaessens, S.; Prevost, J.R.C.; Mathieu, C.; Pilotte, L.; Stroobant, V.; Van den Eynde, B.; Frederick, R. Rational design of original fused-cycle selective inhibitors of tryptophan 2,3-dioxygenase (2021), J. Med. Chem., 64, 10967-10980 .
[Ning 2021] Ning, X.L.; Li, Y.Z.; Huo, C.; Deng, J.; Gao, C.; Zhu, K.R.; Wang, M.; Wu, Y.X.; Yu, J.L.; Ren, Y.L.; Luo, Z.Y.; Li, G.; Chen, Y.; Wang, S.Y.; Peng, C.; Yang, L.L.; Wang, Z.Y.; Wu, Y.; Qian, S.; Li, G.B. X-ray structure-guided discovery of a potent, orally bioavailable, dual human indoleamine/tryptophan 2,3-dioxygenase (hIDO/hTDO) inhibitor that shows activity in a mouse model of Parkinsons disease (2021), J. Med. Chem., 64, 8303-8332 .
[Huang 2020] Huang, L.; Yao, W.; Wang, T.; Li, J.; He, Q.; Huang, F. Acetylation of phenylalanine hydroxylase and tryptophan 2,3-dioxygenase alters hepatic aromatic amino acid metabolism in weaned piglets (2020), Metabolites, 10, 146 .
[Sari 2019] Sari, S.; Tomek, P.; Leung, E.; Reynisson, J. Discovery and characterisation of dual inhibitors of tryptophan 2,3-dioxygenase (TDO2) and indoleamine 2,3-dioxygenase 1 (IDO1) using virtual screening (2019), Molecules, 24, 4346 .
[Dolsak 2021] Dolsak, A.; Gobec, S.; Sova, M. Indoleamine and tryptophan 2,3-dioxygenases as important future therapeutic targets (2021), Pharmacol. Ther., 221, 107746 .
[Klaessens 2021] Klaessens, S.; Stroobant, V.; Hoffmann, D.; Gyrd-Hansen, M.; Pilotte, L.; Vigneron, N.; De Plaen, E.; Van den Eynde, B.J. Tryptophanemia is controlled by a tryptophan-sensing mechanism ubiquitinating tryptophan 2,3-dioxygenase (2021), Proc. Natl. Acad. Sci. USA, 118, e2022447118 .
[Hutchinson 2022] Hutchinson, A.P.; Yin, P.; Neale, I.; Coon, J.S.; Kujawa, S.A.; Liu, S.; Bulun, S.E. Tryptophan 2,3-dioxygenase-2 in uterine Leiomyoma dysregulation by MED12 mutation status (2022), Reprod. Sci., 29, 743-749 .